CBSS-392499.4.peg.4257

Functional roles, each with the reactions it catalyses.

3-oxoacyl-[acyl-carrier protein] reductase (EC 1.1.1.100)
  NADP + 2 H+ + R-3-hydroxypalmitoyl-acyl-carrierprotein- <=> NADPH + 3-oxohexadecanoyl-acp (rxn05336)
  NADP + D-3-Hydroxyhexanoyl-[acp] <=> NADPH + 3-Oxohexanoyl-[acp] (rxn05337)
  NADP + (R)-3-Hydroxydecanoyl-[acyl-carrier protein] <=> NADPH + H+ + 3-oxodecanoyl-acp (rxn05338)
  NADP + (R)-3-Hydroxybutanoyl-[acyl-carrier protein] <=> NADPH + Acetoacetyl-ACP (rxn05339)
  NADP + D-3-Hydroxydodecanoyl-[acp] <=> NADPH + 3-oxododecanoyl-acp (rxn05340)
  NADP + (R)-3-Hydroxyoctanoyl-[acyl-carrier protein] <=> NADPH + H+ + 3-oxooctanoyl-acp (rxn05341)
  NADP + HMA <=> NADPH + 3-oxotetradecanoyl-acp (rxn05342)
  NADPH + H+ + 4-methyl-3-oxo-hexanoyl-ACP <=> NADP + 4-methyl-3-hydroxy-hexanoyl-ACP (rxn05360)
  NADPH + H+ + 6-methyl-3-oxo-octanoyl-ACP <=> NADP + 6-methyl-3-hydroxy-octanoyl-ACP (rxn05364)
  NADPH + H+ + 8-methyl-3-oxo-decanoyl-ACP <=> NADP + 8-methyl-3-hydroxy-decanoyl-ACP (rxn05368)
  NADPH + H+ + 10-methyl-3-oxo-dodecanoyl-ACP <=> NADP + 10-methyl-3-hydroxy-dodecanoyl-ACP (rxn05372)
  NADPH + H+ + 12-methyl-3-oxo-tetra-decanoyl-ACP <=> NADP + 12-methyl-3-hydroxy-tetra-decanoyl-ACP (rxn05376)
  NADPH + H+ + 14-methyl-3-oxo-hexa-decanoyl-ACP <=> NADP + 14-methyl-3-hydroxy-hexa-decanoyl-ACP (rxn05380)
  NADPH + H+ + 5-methyl-3-oxo-hexanoyl-ACP <=> NADP + 5-methyl-3-hydroxy-hexanoyl-ACP (rxn05385)
  NADPH + H+ + 7-methyl-3-oxo-octanoyl-ACP <=> NADP + 7-methyl-3-hydroxy-octanoyl-ACP (rxn05389)
  NADPH + H+ + 9-methyl-3-oxo-decanoyl-ACP <=> NADP + 9-methyl-3-hydroxy-decanoyl-ACP (rxn05393)
  NADPH + H+ + 11-methyl-3-oxo-dodecanoyl-ACP <=> NADP + 11-methyl-3-hydroxy-dodecanoyl-ACP (rxn05397)
  NADPH + H+ + 13-methyl-3-oxo-tetra-decanoyl-ACP <=> NADP + 13-methyl-3-hydroxy-tetra-decanoyl-ACP (rxn05401)
  NADPH + H+ + 15-methyl-3-oxo-hexa-decanoyl-ACP <=> NADP + 15-methyl-3-hydroxy-hexa-decanoyl-ACP (rxn05405)
  NADPH + H+ + 4-methyl-3-oxo-pentanoyl-ACP <=> NADP + 4-methyl-3-hydroxy-pentanoyl-ACP (rxn05410)
  NADPH + H+ + 6-methyl-3-oxo-heptanoyl-ACP <=> NADP + 6-methyl-3-hydroxy-heptanoyl-ACP (rxn05414)
  NADPH + H+ + 8-methyl-3-oxo-nonanoyl-ACP <=> NADP + 8-methyl-3-hydroxy-nonanoyl-ACP (rxn05418)
  NADPH + H+ + 10-methyl-3-oxo-undecanoyl-ACP <=> NADP + 10-methyl-3-hydroxy-undecanoyl-ACP (rxn05422)
  NADPH + H+ + 12-methyl-3-oxo-tridecanoyl-ACP <=> NADP + 12-methyl-3-hydroxy-tridecanoyl-ACP (rxn05426)
  NADPH + H+ + 14-methyl-3-oxo-pentadecanoyl-ACP <=> NADP + 14-methyl-3-hydroxy-pentadecanoyl-ACP (rxn05430)
  NADPH + H+ + 3-Oxooctodecanoyl-ACP <=> NADP + 3-Hydroxyoctodecanoyl-ACP (rxn05461)

Class: Clustering-based subsystems > Hypothetical aromatic compound degradation cluster